Caption: An overview of the major metabolic pathways of soluble sugar metabolism, tricarboxylic acid cycle, and the synthesis of terpenoids of Satsuma ‘Youliang’ at 60-day storage by the OTS and COS method. Genes highlighted in red and green colors are up- and downregulated
Paper: Comparison of quality and flavor between on-tree storage and cold storage of Satsuma ‘Youliang’. Chenyu Wang, et al. Food Chem (Oxf). 2025 Dec;11(NA). PMC12309266, F0
Pathway figure: Major metabolic pathways of soluble sugar metabolism, tricarboxylic acid cycle, and the synthesis of terpenoids of Satsuma ‘Youliang’ at 60-day storage by the OTS and COS method
